OR6K2 (olfactory receptor, family 6, subfamily K, member 2)
Signalling relations curated in SPIKE. Organism: Homo sapiens.

Member of: Olfactory receptors-F6 (family)